terutroban
Mus musculus, Comparative Toxicogenomics Database, MeSH C501362

Terutroban results in decreased secretion of protein:
- Alb (PMID 16380483)

Interactions in context:
- terutroban inhibits the reaction [Streptozocin results in increased expression of NCF1 protein] (PMID 16380483)
- terutroban inhibits the reaction [Streptozocin results in increased expression of NOS2 protein] (PMID 16380483)
